Pathway figure: The relationship between BCAA/BCKA catabolism and regulation of glucose transport in myotubes
Paper: Elevated BCAA catabolism reverses the effect of branched-chain ketoacids on glucose transport in mTORC1-dependent manner in L6 myotubes. Gagandeep Mann, et al. J Nutr Sci. 2024;13(NA). PMC11503859, F6
Possible Homo sapiens genes, matched automatically to the figure's text: KNG1, BCKDK, MTOR, RPTOR, SLC2A4, PIK3CA, PIK3CB, PIK3CD, PIK3CG, PIK3R3, PIK3R4, PIK3R5, PIK3R6, PIK3R1, PIK3R2, BCAT2, RPS6KB1, IRS1

Caption: Schematic of the relationship between BCAA/BCKA catabolism and regulation of glucose transport in myotubes. In the first panel, a simplified insulin signalling pathway is shown. In the second panel, with KIC supplementation, KIC is converted back to leucine by BCAT2, which then activates mTORC1/S6K1, leading to the phosphorylation of IRS-1Ser612 and thus hindering IRS-1 signalling downstream. In the third panel, with BDK depletion or BT2 treatment, BCKD activity is increased leading to reduced leucine levels, and corresponding attenuation of mTORC1 activation and rescuing of insulin-stimulated glucose transport
